A KEGG module

Reaction steps
1. ADP => dADP. dADP + Thioredoxin disulfide + H2O <=> Thioredoxin + ADP (R02017, EC 1.17.4.1); catalysed by ribonucleoside-diphosphate reductase alpha chain (nrdA, nrdE, K00525), ribonucleoside-diphosphate reductase beta chain (nrdB, nrdF, K00526), ribonucleoside-diphosphate reductase subunit M1 (RRM1, K10807), ribonucleoside-diphosphate reductase subunit M2 (RRM2, K10808). Genes: human RRM1, RRM2B, RRM2; budding yeast RNR1, RNR3, RNR4, RNR2; Arabidopsis RNR1, RNR2A, TSO2; E. coli nrdA, nrdE, nrdB, nrdF.
2. dADP => dATP. ATP + dADP <=> ADP + dATP (R01137, EC 2.7.4.6); catalysed by nucleoside-diphosphate kinase (ndk, NME, K00940), adenylate/nucleoside-diphosphate kinase (AK9, K18533). Genes: human NME6, NME7, NME1, NME2, NME3, NME4, NME1-NME2, NME5, AK9; budding yeast YNK1; Arabidopsis NDPK1, NDPK3, AT4G23900, NDPK2; E. coli ndk.
3. New starting compound: GDP => dGDP. dGDP + Thioredoxin disulfide + H2O <=> GDP + Thioredoxin (R02019, EC 1.17.4.1); catalysed by ribonucleoside-diphosphate reductase alpha chain (nrdA, nrdE, K00525), ribonucleoside-diphosphate reductase beta chain (nrdB, nrdF, K00526), ribonucleoside-diphosphate reductase subunit M1 (RRM1, K10807), ribonucleoside-diphosphate reductase subunit M2 (RRM2, K10808). Genes: human RRM1, RRM2B, RRM2; budding yeast RNR1, RNR3, RNR4, RNR2; Arabidopsis RNR1, RNR2A, TSO2; E. coli nrdA, nrdE, nrdB, nrdF.
4. dGDP => dGTP. ATP + dGDP <=> ADP + dGTP (R01857, EC 2.7.4.6); catalysed by nucleoside-diphosphate kinase (ndk, NME, K00940), adenylate/nucleoside-diphosphate kinase (AK9, K18533). Genes: human NME6, NME7, NME1, NME2, NME3, NME4, NME1-NME2, NME5, AK9; budding yeast YNK1; Arabidopsis NDPK1, NDPK3, AT4G23900, NDPK2; E. coli ndk.
5. New starting compound: CDP => dCDP. dCDP + Thioredoxin disulfide + H2O <=> Thioredoxin + CDP (R02024, EC 1.17.4.1); catalysed by ribonucleoside-diphosphate reductase alpha chain (nrdA, nrdE, K00525), ribonucleoside-diphosphate reductase beta chain (nrdB, nrdF, K00526), ribonucleoside-diphosphate reductase subunit M1 (RRM1, K10807), ribonucleoside-diphosphate reductase subunit M2 (RRM2, K10808). Genes: human RRM1, RRM2B, RRM2; budding yeast RNR1, RNR3, RNR4, RNR2; Arabidopsis RNR1, RNR2A, TSO2; E. coli nrdA, nrdE, nrdB, nrdF.
6. dCDP => dCTP. ATP + dCDP <=> ADP + dCTP (R02326, EC 2.7.4.6); catalysed by nucleoside-diphosphate kinase (ndk, NME, K00940), adenylate/nucleoside-diphosphate kinase (AK9, K18533). Genes: human NME6, NME7, NME1, NME2, NME3, NME4, NME1-NME2, NME5, AK9; budding yeast YNK1; Arabidopsis NDPK1, NDPK3, AT4G23900, NDPK2; E. coli ndk.
7. New starting compound: UDP => dUDP. dUDP + Thioredoxin disulfide + H2O <=> Thioredoxin + UDP (R02018, EC 1.17.4.1); catalysed by ribonucleoside-diphosphate reductase alpha chain (nrdA, nrdE, K00525), ribonucleoside-diphosphate reductase beta chain (nrdB, nrdF, K00526), ribonucleoside-diphosphate reductase subunit M1 (RRM1, K10807), ribonucleoside-diphosphate reductase subunit M2 (RRM2, K10808). Genes: human RRM1, RRM2B, RRM2; budding yeast RNR1, RNR3, RNR4, RNR2; Arabidopsis RNR1, RNR2A, TSO2; E. coli nrdA, nrdE, nrdB, nrdF.
8. dUDP => dUTP. ATP + dUDP <=> ADP + dUTP (R02331, EC 2.7.4.6); catalysed by nucleoside-diphosphate kinase (ndk, NME, K00940), adenylate/nucleoside-diphosphate kinase (AK9, K18533). Genes: human NME6, NME7, NME1, NME2, NME3, NME4, NME1-NME2, NME5, AK9; budding yeast YNK1; Arabidopsis NDPK1, NDPK3, AT4G23900, NDPK2; E. coli ndk.

Required orthologs, block by block
1. [complex of ribonucleoside-diphosphate reductase alpha chain (nrdA, nrdE, K00525) + ribonucleoside-diphosphate reductase beta chain (nrdB, nrdF, K00526)] or [complex of ribonucleoside-diphosphate reductase subunit M1 (RRM1, K10807) + ribonucleoside-diphosphate reductase subunit M2 (RRM2, K10808)]
2. nucleoside-diphosphate kinase (ndk, NME, K00940) or adenylate/nucleoside-diphosphate kinase (AK9, K18533)

Logical definition
(K00525+K00526,K10807+K10808) (K00940,K18533)

The module described above: Deoxyribonucleotide biosynthesis, ADP/GDP/CDP/UDP => dATP/dGTP/dCTP/dUTP
KEGG module M00053
Class: Pathway modules > Nucleotide metabolism > Purine metabolism

Pathways
Purine metabolism (map00230)
Pyrimidine metabolism (map00240)
Metabolic pathways (map01100)
Nucleotide metabolism (map01232)

References
Okesli A et al. Human pyrimidine nucleotide biosynthesis as a target for antiviral chemotherapy. Curr Opin Biotechnol 48:127-134 (2017) doi:10.1016/j.copbio.2017.03.010
